Fenton's reagent
Bos taurus, Comparative Toxicogenomics Database, MeSH C045076

Fenton's reagent results in increased metabolism of protein:
- ALB (PMID 23220003)

Interactions in context:
- Fenton's reagent promotes the reaction [Fructose results in increased metabolism of ALB protein] (PMID 20561512)
- Fenton's reagent promotes the reaction [Glyceraldehyde results in increased metabolism of ALB protein] (PMID 20561512)
- Fenton's reagent promotes the reaction [glycolaldehyde results in increased metabolism of ALB protein] (PMID 20561512)
- Fructose inhibits the reaction [Fenton's reagent results in increased metabolism of ALB protein] (PMID 23220003)
